inner membrane protein CreD (creD, PA0465); also called cet

Organism: Pseudomonas aeruginosa PAO1
Location: Cytoplasmic Membrane